Activation, LXR leads to Up Regulation, CD36
Key event relationship 173, AOP-Wiki
Upstream event: Activation, LXR
Downstream event: Up Regulation, CD36

Part of:
- LXR activation leading to hepatic steatosis (AOP 34)
- NR1I3 (CAR) suppression leading to hepatic steatosis (AOP 58)